Regulated operon: spoIIP-yqxA
Species: Bacillus subtilis 168
Database: DBTBS 4.1

Genes
Genes Synonyms Direction Genome position Function COG ID
spoIIP
- 2633237..2634442

 
yqxA yqeP - 2632882..2633220

 

Operon evidence: Genome analysis
Reference: Frandsen N & Stragier P (1995), Homuth G, et al. (1996), Genbank D17650
Comments: Terminator sequence differs slightly from the sequence indicated in Genbank.

Promoters

Binding factor Regulation Location Absolute position Binding seq.(cis-element) Experimental evidence
SigE Promoter -40:+4 2634461..2634504 ACAGTTCTACTTCCTCTAGCTTGTTCATAGAGTAATTACTAGAC Frandsen N & Stragier P (1995): RG PE DB OV
YlbO Negative ND ND ND Eichenberger P, et al. (2004): AR DB RG

Terminator

Terminator sequence Absolute position Position from stop codon Free energy [kcal/mol] Downstream of
GATATGATAGGGAACTTTTCTCTTTCTTGTTTTACAT
     >>>>>    <<<<<<
2632837..2632851
31..45
-4.8
yqxA
